CTTN: innate immunity interactions
Curated in InnateDB. Organism: Homo sapiens.

CTTN interacts with SYK (physical association). affinity chromatography technology, PMID 8636079; coimmunoprecipitation, lymphocyte, chronic myeloid leukemia cell line, PMID 8636079; proximity ligation assay, PMID 25241761
CTTN interacts with Stat3 (physical association). pull down, epithelial cell, embryonic kidney cell line, PMID 24013128
CTTN physically interacts with PAK1 (physical interaction). pull down, platelet, PMID 12453877; protein kinase assay, platelet, PMID 12453877
CTTN physically interacts with SRC (physical interaction). coimmunoprecipitation, platelet, blood, PMID 11389697
CTTN physically interacts with SYK (physical interaction). coimmunoprecipitation, platelet, blood, PMID 10438543; coimmunoprecipitation, platelet, blood, PMID 11389697
PLCG2 physically interacts with CTTN (physical interaction). coimmunoprecipitation, platelet, blood, PMID 10469124
Phosphorylation of CTTN by PAK2 (phosphorylation; PAK2 as enzyme, CTTN as enzyme target). protein kinase assay, platelet, PMID 12453877; protein kinase assay, PMID 18344974